Knstrn (MGI:MGI:1289298)
GO-CAM causal activity model. Organism: Mus musculus.

Annotated activities:
- Knstrn has protein binding; input Borcs6 [PMID 11591653]